Drug: Darinaparsin (JAN/USAN)
KEGG drug D08898
Also called: Darvias (TN)

Properties
Formula: C12H22AsN3O6S
Exact mass: 411.0445
Mol weight: 411.31

Efficacy
Antineoplastic

Interactions
DDI search

Classification
Anatomical Therapeutic Chemical (ATC) classification > L ANTINEOPLASTIC AND IMMUNOMODULATING AGENTS > L01 ANTINEOPLASTIC AGENTS > L01X OTHER ANTINEOPLASTIC AGENTS > L01XX Other antineoplastic agents > L01XX82 Darinaparsin
Therapeutic category of drugs in Japan > 4  Agents affecting cellular function > 42  Antineoplastics > 429  Miscellaneous > 4291  Other Antitumors
New drug approvals in Japan [br08318.html] > Drugs with new active ingredients
New drug approvals in the USA, Europe and Japan [br08328.html] > Approval dates by FDA, EMA and PMDA

Comment
organic arsenical
Therapeutic category: 4291
ATC code: L01XX82
Product: D08898<JP>

Cross-references
CAS: 69819-86-9
PubChem: 96025581
